1-(9Z,12Z,15Z-octadecatrienoyl)-2-hexadecanoyl-sn-glycero-3-phospho-(1'-sn-glycerol) (cpd25037) in ModelSEED biochemistry

formula C40H72O10P, charge -1, mass 744.0; SMILES CC/C=C\C/C=C\C/C=C\CCCCCCCC(=O)OC[C@H](COP(=O)([O-])OC[C@@H](O)CO)OC(=O)CCCCCCCCCCCCCCC; InChIKey LZCSTAJDQULBAS-FTZNWAQRSA-M

Synonyms: 1-18:3-2-16:0-phosphatidylglycerol; 1-alpha-linolenoyl-2-palmitoyl-phosphatidylglycerol; 18:3-16:0-PG; phosphatidylglycerol (1-18:3-2-16:0)

MetaCyc CPD-8087

Formed in:
- H2O [inside] + ATP [inside] + 1-(9Z,12Z,15Z-octadecatrienoyl)-2-hexadecanoyl-sn-glycero-3-phospho-(1'-sn-glycerol) [inside] => ADP [inside] + Phosphate [inside] + H+ [inside] + 1-(9Z,12Z,15Z-octadecatrienoyl)-2-hexadecanoyl-sn-glycero-3-phospho-(1'-sn-glycerol) [outside] (rxn18214, EC 3.6.3.1)
- 1-(9Z,12Z-octadecadienoyl)-2-hexadecanoyl-sn-glycero-3-phospho-(1'-sn-glycerol) <=> 2 H+ + 1-(9Z,12Z,15Z-octadecatrienoyl)-2-hexadecanoyl-sn-glycero-3-phospho-(1'-sn-glycerol) (rxn24803, EC 1.14.99.-)
- O2 + 2 H+ + 1-(9Z,12Z-octadecadienoyl)-2-hexadecanoyl-sn-glycero-3-phospho-(1'-sn-glycerol) + 2 Reduced-ferredoxins <=> 2 H2O + 1-(9Z,12Z,15Z-octadecatrienoyl)-2-hexadecanoyl-sn-glycero-3-phospho-(1'-sn-glycerol) + 2 Oxidized-ferredoxins (rxn46743)
Consumed in:
- 1-(9Z,12Z,15Z-octadecatrienoyl)-2-hexadecanoyl-sn-glycero-3-phospho-(1'-sn-glycerol) <=> 2 H+ + 1-(9Z,12Z,15Z-octadecatrienoyl)-2-(3E-hexadecenoyl)-sn-glycero-3-phospho-(1'-sn-glycerol) (rxn24807, EC 1.14.99.-)
- O2 + 2 H+ + 1-(9Z,12Z,15Z-octadecatrienoyl)-2-hexadecanoyl-sn-glycero-3-phospho-(1'-sn-glycerol) + 2 Reduced-ferredoxins <=> 2 H2O + 1-(9Z,12Z,15Z-octadecatrienoyl)-2-(3E-hexadecenoyl)-sn-glycero-3-phospho-(1'-sn-glycerol) + 2 Oxidized-ferredoxins (rxn44173)